CCA tRNA nucleotidyltransferase 1, mitochondrial (gene TRNT1, UniProt Q96Q11, HMDBP08829, locus 3p25.1); also called Mitochondrial tRNA nucleotidyl transferase, CCA-adding, mt CCA-adding enzyme, mt tRNA CCA-diphosphorylase, mt tRNA CCA-pyrophosphorylase, mt tRNA adenylyltransferase

Organism: Homo sapiens
EC: 2.7.7.72
Location: Mitochondrion
General function: Involved in RNA binding
Specific function: Isoform 1: Adds and repairs the conserved 3'-CCA sequence necessary for the attachment of amino acids to the 3' terminus of tRNA molecules, using CTP and ATP as substrates. Isoform 2: Adds 2 C residues (CC-) to the 3' terminus of tRNA molecules instead of a complete CCA end as isoform 1 does (in vitro).
Domains: PolyA_pol (PF01743)

Reactions:
A tRNA precursor + Cytidine triphosphate + Adenosine triphosphate = a tRNA with a 3' CCA end + Pyrophosphate (experimental data)
tRNA precursor + Cytidine triphosphate + Adenosine triphosphate = tRNA with a 3' CCA end + Pyrophosphate (experimental data; R09382)
tRNA precursor + Cytidine triphosphate = tRNA with a 3' cytidine + Pyrophosphate (experimental data; R09383)
tRNA with a 3' cytidine + Cytidine triphosphate = tRNA with a 3' CC end + Pyrophosphate (experimental data; R09384)
tRNA with a 3' CC end + Adenosine triphosphate = tRNA with a 3' CCA end + Pyrophosphate (experimental data; R09386)

Pathways:
Nucleocytoplasmic transport (map03013)

Associated metabolites:
Magnesium; Cytidine triphosphate; Adenosine triphosphate; Pyrophosphate

Gene Ontology:
Biological process: tRNA 3'-terminal CCA addition; tRNA 3'-end processing; protein targeting to mitochondrion
Cellular component: centrosome; mitochondrion
Function: transferase activity; binding; catalytic activity; nucleotidyltransferase activity; rna binding; transferase activity, transferring phosphorus-containing groups; nucleic acid binding
Molecular function: tRNA binding; ATP:3'-cytidine-cytidine-tRNA adenylyltransferase activity; CTP:3'-cytidine-tRNA cytidylyltransferase activity; CTP:tRNA cytidylyltransferase activity; tRNA adenylyltransferase activity; tRNA nucleotidyltransferase activity; ATP binding
Process: metabolic process; rna processing; rna metabolic process; cellular macromolecule metabolic process; macromolecule metabolic process

References:
PMID 14702039, PMID 15489334, PMID 19608861, PMID 17974005, PMID 16641997, PMID 10810093, PMID 11256614, PMID 11504732, PMID 12729736